OptFlux repository model iBP722: Porphyrin and chlorophyll metabolism
Organism: an organism that the file does not name
1 reaction and 1 gene.
The model file names no subsystems; reactions are grouped by the subsystem or pathway that their identifiers have in BiGG, VMH, KEGG or MetaCyc, so a group may be only a fragment of its pathway.

- Oxygen + 4 Fe2+ + 4 H+ -> 4 Fe3+ + 2 Water in the cytosol. Fe(II):oxygen oxidoreductase (EC 1.16.3.1), encoded by Asuc_1607.